Candidate Homo sapiens genes, from OCR of the figure and alias matching: CD4, B2M, APC

Caption: Processing and presentation of MHC class I and II restricted antigens for CD8+ and CD4+ T cell recognition, respectively. (A) Endogenously expressed proteins are degraded through proteasomal degradation pathways to generate protein fragments, which are further trimmed and processed in ER to generate short (8-10 amino acids) peptides for loading onto MHC class I molecules. MHC-I/peptide complexes are transported to the cell surface for CD8+ T cell recognition. Exogenous proteins or peptides can also be processed and cross-presented for T cell recognition. (B) MHC class II α and β chains form a complex with the invariant chain (Ii) with a targeting sequence to MHC class II compartments (MIIC). The α/β/Ii complexes are transported to the MIIC, where Ii is processed and replaced with an antigenic peptide. Antigenic peptides can be generated from some endogenously expressed proteins with targeting sequence to the MIIC, or proteins targeted to autophagosomes through an autophagy-mediated pathway for protein degradation. Exogenous proteins are generally captured into early endosomes via endocytosis, and then further processed in the MIIC for loading onto MHC class II molecules. MHC-II/peptide complexes are finally transported to the cell surface and presented for recognition by CD4+ T cells.
Paper: Immune targets and neoantigens for cancer immunotherapy and precision medicine. Rong-Fu Wang, et al. Cell Res. 2017 Jan;27(1):11-37. PMC5223235, F3
Pathway figure: Processing and presentation of MHC class I and II restricted antigens for CD8+ and CD4+ T cell recognition, respectively
